A KEGG reference pathway (all organisms)

Reaction sequence 1
1) Octanoyl-[acp] => [Lipoyl-carrier protein E2]-N6-octanoyl-L-lysine. Reaction R12427: Octanoyl-[acp] + Lipoyl-carrier protein E2 <=> [Lipoyl-carrier protein E2]-N6-octanoyl-L-lysine + Acyl-carrier protein [EC 2.3.1.181]. Catalysed by lipoyl(octanoyl) transferase (lipB, K03801); lipoyltransferase 1 (LIPT1, K10105); lipoyl-AMP:Nepsilon-lysine lipoyltransferase / lipoyl(octanoyl) transferase (lipL2, lplA2, K23763). Genes: human LIPT2, LIPT1; Arabidopsis AT1G47578, AT4G31050; E. coli lipB.
2) [Lipoyl-carrier protein E2]-N6-octanoyl-L-lysine => Enzyme N6-(dihydrolipoyl)lysine. Reaction R12423: [Lipoyl-carrier protein E2]-N6-octanoyl-L-lysine + [Fe-S] cluster scaffold protein carrying a [4Fe-4S]2+ cluster + 2 S-Adenosyl-L-methionine + 2 Reduced [2Fe-2S] ferredoxin + 8 H+ <=> Enzyme N6-(dihydrolipoyl)lysine + [Fe-S] cluster scaffold protein + 2 Hydrogen sulfide + 4 Fe2+ + 2 L-Methionine + 2 5'-Deoxyadenosine + 2 Oxidized [2Fe-2S] ferredoxin [EC 2.8.1.8]. Catalysed by lipoyl synthase (lipA, LIAS, K03644). Genes: human LIAS; budding yeast LIP5; Arabidopsis LIP1, AT5G08415; E. coli lipA.
3) From the substrate of step 1: Octanoyl-[acp] => [Glycine cleavage system H]-N6-octanoyl-L-lysine. Reaction R12428: Octanoyl-[acp] + Glycine cleavage system H <=> [Glycine cleavage system H]-N6-octanoyl-L-lysine + Acyl-carrier protein [EC 2.3.1.181]. Catalysed by lipoyl(octanoyl) transferase (lipB, K03801); lipoyl(octanoyl) transferase (lipM, K23734); lipoyl(octanoyl) transferase 2 (LIPT2, LIP2, K23735). Genes: human LIPT2; budding yeast LIP2; Arabidopsis AT1G47578, AT4G31050, LIP2; E. coli lipB.
4) [Glycine cleavage system H]-N6-octanoyl-L-lysine => Dihydrolipoylprotein. Reaction R12424: [Glycine cleavage system H]-N6-octanoyl-L-lysine + [Fe-S] cluster scaffold protein carrying a [4Fe-4S]2+ cluster + 2 S-Adenosyl-L-methionine + 2 Reduced [2Fe-2S] ferredoxin + 8 H+ <=> Dihydrolipoylprotein + [Fe-S] cluster scaffold protein + 2 Hydrogen sulfide + 4 Fe2+ + 2 L-Methionine + 2 5'-Deoxyadenosine + 2 Oxidized [2Fe-2S] ferredoxin [EC 2.8.1.8]. Catalysed by lipoyl synthase (lipA, LIAS, K03644). Genes: human LIAS; budding yeast LIP5; Arabidopsis LIP1, AT5G08415; E. coli lipA.

Reaction sequence 2
1) Octanoyl-[acp] => [Glycine cleavage system H]-N6-octanoyl-L-lysine. Reaction R12428 (lipB, lipM, LIPT2), as in step 3 of reaction sequence 1.
2) [Glycine cleavage system H]-N6-octanoyl-L-lysine => Dihydrolipoylprotein. Reaction R12424 (lipA), as in step 4 of reaction sequence 1.
3) Dihydrolipoylprotein => Enzyme N6-(dihydrolipoyl)lysine. Reaction R12432: Dihydrolipoylprotein + Lipoyl-carrier protein E2 <=> Glycine cleavage system H + Enzyme N6-(dihydrolipoyl)lysine [EC 2.3.1.204]. Catalysed by lipoyltransferase 1 (LIPT1, K10105); lipoyl-[GcvH]:protein N-lipoyltransferase (lipL, K16869). Genes: human LIPT1.

Reaction sequence 3
1) Octanoyl-CoA => [Lipoyl-carrier protein E2]-N6-octanoyl-L-lysine. Reaction R12431: Octanoyl-CoA + Lipoyl-carrier protein E2 <=> [Lipoyl-carrier protein E2]-N6-octanoyl-L-lysine + CoA [EC 2.3.1.-]. Catalysed by octanoyl-CoA:protein transferase (LIP3, AIM22, K23750). Genes: budding yeast AIM22.
2) [Lipoyl-carrier protein E2]-N6-octanoyl-L-lysine => Enzyme N6-(dihydrolipoyl)lysine. Reaction R12423 (lipA), as in step 2 of reaction sequence 1.

Reaction sequence 4
1) Pyruvate + Thiamin diphosphate => 2-(alpha-Hydroxyethyl)thiamine diphosphate. Reaction R00014: Pyruvate + Thiamin diphosphate <=> 2-(alpha-Hydroxyethyl)thiamine diphosphate + CO2 [EC 1.2.4.1, 2.2.1.6, 4.1.1.1]. Catalysed by pyruvate dehydrogenase E1 component subunit alpha (PDHA, pdhA, K00161); pyruvate dehydrogenase E1 component subunit beta (PDHB, pdhB, K00162); pyruvate dehydrogenase E1 component (aceE, K00163). Genes: human PDHA1, PDHA2, PDHB; budding yeast PDA1, PDB1; Arabidopsis PDH-E1_ALPHA, IAR4, E1_ALPHA, PDH-E1_BETA, AT2G34590, MAB1; E. coli aceE.
2) Reaction R03270: 2-(alpha-Hydroxyethyl)thiamine diphosphate + Enzyme N6-(lipoyl)lysine <=> [Dihydrolipoyllysine-residue acetyltransferase] S-acetyldihydrolipoyllysine + Thiamin diphosphate [EC 1.2.4.1]. Catalysed by pyruvate dehydrogenase E1 component subunit alpha (PDHA, pdhA, K00161); pyruvate dehydrogenase E1 component subunit beta (PDHB, pdhB, K00162); pyruvate dehydrogenase E1 component (aceE, K00163). Genes: human PDHA1, PDHA2, PDHB; budding yeast PDA1, PDB1; Arabidopsis PDH-E1_ALPHA, IAR4, E1_ALPHA, PDH-E1_BETA, AT2G34590, MAB1; E. coli aceE.
3) [Dihydrolipoyllysine-residue acetyltransferase] S-acetyldihydrolipoyllysine => Acetyl-CoA + Enzyme N6-(dihydrolipoyl)lysine. Reaction R02569: Acetyl-CoA + Enzyme N6-(dihydrolipoyl)lysine <=> CoA + [Dihydrolipoyllysine-residue acetyltransferase] S-acetyldihydrolipoyllysine [EC 2.3.1.12]. Catalysed by pyruvate dehydrogenase E2 component (dihydrolipoyllysine-residue acetyltransferase) (DLAT, aceF, K00627). Genes: human DLAT; budding yeast LAT1; Arabidopsis EMB3003, AT1G54220, AT3G13930, LTA2, LTA3; E. coli aceF.
* Alternative to steps 1-3: Pyruvate => Acetyl-CoA. Reaction R00209: Pyruvate + CoA + NAD+ <=> Acetyl-CoA + CO2 + NADH + H+ [EC 1.2.1.104]. Catalysed by pyruvate dehydrogenase E1 component subunit alpha (PDHA, pdhA, K00161); pyruvate dehydrogenase E1 component subunit beta (PDHB, pdhB, K00162); pyruvate dehydrogenase E1 component (aceE, K00163); dihydrolipoyl dehydrogenase (DLD, lpd, K00382); pyruvate dehydrogenase E2 component (dihydrolipoyllysine-residue acetyltransferase) (DLAT, aceF, K00627). Genes: human PDHA1, PDHA2, PDHB, DLD, DLAT; budding yeast PDA1, PDB1, LPD1, LAT1; Arabidopsis PDH-E1_ALPHA, IAR4, E1_ALPHA, PDH-E1_BETA, AT2G34590, MAB1, mtLPD1, LPD1, mtLPD2, AT4G16155, EMB3003, AT1G54220, AT3G13930, LTA2, LTA3; E. coli aceE, lpd, aceF. Alternatively: Reaction R01196: 2 Reduced ferredoxin + Acetyl-CoA + CO2 + 2 H+ <=> 2 Oxidized ferredoxin + Pyruvate + CoA [EC 1.2.7.1, 1.2.7.11]. Catalysed by pyruvate ferredoxin oxidoreductase alpha subunit (porA, K00169); pyruvate ferredoxin oxidoreductase beta subunit (porB, K00170); pyruvate ferredoxin oxidoreductase delta subunit (porD, K00171); pyruvate ferredoxin oxidoreductase gamma subunit (porC, porG, K00172); 2-oxoisovalerate/pyruvate ferredoxin oxidoreductase gamma subunit (vorG, porG, K00189); pyruvate-ferredoxin/flavodoxin oxidoreductase (por, nifJ, K03737). Genes: E. coli ydbK. Alternatively: Reaction R10866: Pyruvate + CoA + Oxidized flavodoxin <=> Acetyl-CoA + CO2 + Reduced flavodoxin [EC 1.2.8.1, 1.2.7.-]. Catalysed by pyruvate-ferredoxin/flavodoxin oxidoreductase (por, nifJ, K03737); pyruvate synthase (flavodoxin) subunit A (porA, K28726); pyruvate synthase (flavodoxin) subunit B (porB, K28727); pyruvate synthase (flavodoxin) subunit C (porC, K28728); pyruvate synthase (flavodoxin) subunit D (porD, K28729). Genes: E. coli ydbK. Alternatively: Reaction R00210: Pyruvate + CoA + NADP+ <=> Acetyl-CoA + CO2 + NADPH + H+ [EC 1.2.1.51]. Enzyme: pyruvate dehydrogenase (NADP+).
4) Enzyme N6-(dihydrolipoyl)lysine <=> Enzyme N6-(lipoyl)lysine. Reaction R07618: Enzyme N6-(dihydrolipoyl)lysine + NAD+ <=> Enzyme N6-(lipoyl)lysine + NADH + H+ [EC 1.8.1.4]. Catalysed by dihydrolipoyl dehydrogenase (DLD, lpd, K00382). Genes: human DLD; budding yeast LPD1; Arabidopsis mtLPD1, LPD1, mtLPD2, AT4G16155; E. coli lpd.

Reaction sequence 5
1) Reaction R03425: Glycine + Lipoylprotein <=> [Protein]-S8-aminomethyldihydrolipoyllysine + CO2 [EC 1.4.4.2]. Catalysed by glycine cleavage system P protein (glycine dehydrogenase) (GLDC, gcvP, K00281); glycine cleavage system P protein (glycine dehydrogenase) subunit 1 (gcvPA, K00282); glycine cleavage system P protein (glycine dehydrogenase) subunit 2 (gcvPB, K00283). Genes: human GLDC; budding yeast GCV2; Arabidopsis GLDP2, GLDP1; E. coli gcvP.
2) Reaction R04125: [Protein]-S8-aminomethyldihydrolipoyllysine + Tetrahydrofolate <=> Dihydrolipoylprotein + 5,10-Methylenetetrahydrofolate + Ammonia [EC 2.1.2.10]. Catalysed by glycine cleavage system T protein (aminomethyltransferase) (gcvT, AMT, K00605). Genes: human AMT; budding yeast GCV1; Arabidopsis AT1G11860; E. coli gcvT.
3) Dihydrolipoylprotein <=> Lipoylprotein. Reaction R03815: Dihydrolipoylprotein + NAD+ <=> Lipoylprotein + NADH + H+ [EC 1.8.1.4]. Catalysed by dihydrolipoyl dehydrogenase (DLD, lpd, K00382). Genes: human DLD; budding yeast LPD1; Arabidopsis mtLPD1, LPD1, mtLPD2, AT4G16155; E. coli lpd.
4) From the substrate of step 2: Glycine + Tetrahydrofolate => Ammonia + 5,10-Methylenetetrahydrofolate. Reaction R01221: Glycine + Tetrahydrofolate + NAD+ <=> 5,10-Methylenetetrahydrofolate + Ammonia + CO2 + NADH + H+ [EC 1.4.1.27]. Catalysed by glycine cleavage system P protein (glycine dehydrogenase) (GLDC, gcvP, K00281); glycine cleavage system P protein (glycine dehydrogenase) subunit 1 (gcvPA, K00282); glycine cleavage system P protein (glycine dehydrogenase) subunit 2 (gcvPB, K00283); dihydrolipoyl dehydrogenase (DLD, lpd, K00382); glycine cleavage system T protein (aminomethyltransferase) (gcvT, AMT, K00605); glycine cleavage system H protein (gcvH, GCSH, K02437). Genes: human GLDC, DLD, AMT, 124908081, GCSH; budding yeast GCV2, LPD1, GCV1, GCV3; Arabidopsis GLDP2, GLDP1, mtLPD1, LPD1, mtLPD2, AT4G16155, AT1G11860, AT1G32470, AT2G35120, GDCH; E. coli gcvP, lpd, gcvT, gcvH.

Further reactions
* Octanoyl-[acp] => Octanoyl-CoA. Reaction R12430: Octanoyl-[acp] + CoA <=> Octanoyl-CoA + Acyl-carrier protein [EC 2.3.1.-].
* Links Enzyme N6-(dihydrolipoyl)lysine + 2-Methylpropanoyl-CoA and [Dihydrolipoyllysine-residue (2-methylpropanoyl)transferase] S-(2-methylpropanoyl)dihydrolipoyllysine. Reaction R02662: 2-Methylpropanoyl-CoA + Enzyme N6-(dihydrolipoyl)lysine <=> CoA + [Dihydrolipoyllysine-residue (2-methylpropanoyl)transferase] S-(2-methylpropanoyl)dihydrolipoyllysine [EC 2.3.1.168]. Catalysed by 2-oxoisovalerate dehydrogenase E2 component (dihydrolipoyl transacylase) (DBT, bkdB, K09699). Genes: human DBT; Arabidopsis BCE2.
* Links Enzyme N6-(dihydrolipoyl)lysine + (S)-2-Methylbutanoyl-CoA and [Dihydrolipoyllysine-residue (2-methylpropanoyl)transferase] S-(2-methylbutanoyl)dihydrolipoyllysine. Reaction R03174: (S)-2-Methylbutanoyl-CoA + Enzyme N6-(dihydrolipoyl)lysine <=> CoA + [Dihydrolipoyllysine-residue (2-methylpropanoyl)transferase] S-(2-methylbutanoyl)dihydrolipoyllysine [EC 2.3.1.168]. Catalysed by 2-oxoisovalerate dehydrogenase E2 component (dihydrolipoyl transacylase) (DBT, bkdB, K09699). Genes: human DBT; Arabidopsis BCE2.
* Links Enzyme N6-(dihydrolipoyl)lysine + 3-Methylbutanoyl-CoA and [Dihydrolipoyllysine-residue (2-methylpropanoyl)transferase] S-(3-methylbutanoyl)dihydrolipoyllysine. Reaction R04097: 3-Methylbutanoyl-CoA + Enzyme N6-(dihydrolipoyl)lysine <=> CoA + [Dihydrolipoyllysine-residue (2-methylpropanoyl)transferase] S-(3-methylbutanoyl)dihydrolipoyllysine [EC 2.3.1.168]. Catalysed by 2-oxoisovalerate dehydrogenase E2 component (dihydrolipoyl transacylase) (DBT, bkdB, K09699). Genes: human DBT; Arabidopsis BCE2.
* Reaction R12691: [Glycine cleavage system H]-N6-octanoyl-L-lysine <=> Dihydrolipoylprotein. Catalysed by lipoyl synthase (lipS1, K09711); lipoyl synthase (lipS2, K24689).
* 2-Oxoglutarate + Thiamin diphosphate => 3-Carboxy-1-hydroxypropyl-ThPP. Reaction R00621: 2-Oxoglutarate + Thiamin diphosphate <=> 3-Carboxy-1-hydroxypropyl-ThPP + CO2 [EC 1.2.4.2]. Catalysed by 2-oxoglutarate dehydrogenase E1 component (OGDH, sucA, K00164); multifunctional 2-oxoglutarate metabolism enzyme (kgd, K01616). Genes: human OGDH, OGDHL; budding yeast KGD1; Arabidopsis AT3G55410, AT5G65750; E. coli sucA.
* Reaction R03316: 3-Carboxy-1-hydroxypropyl-ThPP + Enzyme N6-(lipoyl)lysine <=> [Dihydrolipoyllysine-residue succinyltransferase] S-succinyldihydrolipoyllysine + Thiamin diphosphate [EC 1.2.4.2]. Catalysed by 2-oxoglutarate dehydrogenase E1 component (OGDH, sucA, K00164); multifunctional 2-oxoglutarate metabolism enzyme (kgd, K01616). Genes: human OGDH, OGDHL; budding yeast KGD1; Arabidopsis AT3G55410, AT5G65750; E. coli sucA.
* Links Thiamin diphosphate + 3-Methyl-2-oxobutanoic acid and 2-Methyl-1-hydroxypropyl-ThPP. Reaction R07599: 3-Methyl-2-oxobutanoic acid + Thiamin diphosphate <=> 2-Methyl-1-hydroxypropyl-ThPP + CO2 [EC 1.2.4.4]. Catalysed by 2-oxoisovalerate dehydrogenase E1 component subunit alpha (BCKDHA, bkdA1, K00166); 2-oxoisovalerate dehydrogenase E1 component subunit beta (BCKDHB, bkdA2, K00167); 2-oxoisovalerate dehydrogenase E1 component (bkdA, K11381). Genes: human BCKDHA, BCKDHB; Arabidopsis AT1G21400, AT5G09300, AT5G34780, BCDH_BETA1, DIN4.
* Links 2-Methyl-1-hydroxypropyl-ThPP + Enzyme N6-(lipoyl)lysine and Thiamin diphosphate + [Dihydrolipoyllysine-residue (2-methylpropanoyl)transferase] S-(2-methylpropanoyl)dihydrolipoyllysine. Reaction R07600: 2-Methyl-1-hydroxypropyl-ThPP + Enzyme N6-(lipoyl)lysine <=> [Dihydrolipoyllysine-residue (2-methylpropanoyl)transferase] S-(2-methylpropanoyl)dihydrolipoyllysine + Thiamin diphosphate [EC 1.2.4.4]. Catalysed by 2-oxoisovalerate dehydrogenase E1 component subunit alpha (BCKDHA, bkdA1, K00166); 2-oxoisovalerate dehydrogenase E1 component subunit beta (BCKDHB, bkdA2, K00167); 2-oxoisovalerate dehydrogenase E1 component (bkdA, K11381). Genes: human BCKDHA, BCKDHB; Arabidopsis AT1G21400, AT5G09300, AT5G34780, BCDH_BETA1, DIN4.
* Links Thiamin diphosphate + 4-Methyl-2-oxopentanoate and 3-Methyl-1-hydroxybutyl-ThPP. Reaction R07601: 4-Methyl-2-oxopentanoate + Thiamin diphosphate <=> 3-Methyl-1-hydroxybutyl-ThPP + CO2 [EC 1.2.4.4]. Catalysed by 2-oxoisovalerate dehydrogenase E1 component subunit alpha (BCKDHA, bkdA1, K00166); 2-oxoisovalerate dehydrogenase E1 component subunit beta (BCKDHB, bkdA2, K00167); 2-oxoisovalerate dehydrogenase E1 component (bkdA, K11381). Genes: human BCKDHA, BCKDHB; Arabidopsis AT1G21400, AT5G09300, AT5G34780, BCDH_BETA1, DIN4.
* Links 3-Methyl-1-hydroxybutyl-ThPP + Enzyme N6-(lipoyl)lysine and Thiamin diphosphate + [Dihydrolipoyllysine-residue (2-methylpropanoyl)transferase] S-(3-methylbutanoyl)dihydrolipoyllysine. Reaction R07602: 3-Methyl-1-hydroxybutyl-ThPP + Enzyme N6-(lipoyl)lysine <=> [Dihydrolipoyllysine-residue (2-methylpropanoyl)transferase] S-(3-methylbutanoyl)dihydrolipoyllysine + Thiamin diphosphate [EC 1.2.4.4]. Catalysed by 2-oxoisovalerate dehydrogenase E1 component subunit alpha (BCKDHA, bkdA1, K00166); 2-oxoisovalerate dehydrogenase E1 component subunit beta (BCKDHB, bkdA2, K00167); 2-oxoisovalerate dehydrogenase E1 component (bkdA, K11381). Genes: human BCKDHA, BCKDHB; Arabidopsis AT1G21400, AT5G09300, AT5G34780, BCDH_BETA1, DIN4.
* Links Thiamin diphosphate + (S)-3-Methyl-2-oxopentanoic acid and 2-Methyl-1-hydroxybutyl-ThPP. Reaction R07603: (S)-3-Methyl-2-oxopentanoic acid + Thiamin diphosphate <=> 2-Methyl-1-hydroxybutyl-ThPP + CO2 [EC 1.2.4.4]. Catalysed by 2-oxoisovalerate dehydrogenase E1 component subunit alpha (BCKDHA, bkdA1, K00166); 2-oxoisovalerate dehydrogenase E1 component subunit beta (BCKDHB, bkdA2, K00167); 2-oxoisovalerate dehydrogenase E1 component (bkdA, K11381). Genes: human BCKDHA, BCKDHB; Arabidopsis AT1G21400, AT5G09300, AT5G34780, BCDH_BETA1, DIN4.
* Links 2-Methyl-1-hydroxybutyl-ThPP + Enzyme N6-(lipoyl)lysine and Thiamin diphosphate + [Dihydrolipoyllysine-residue (2-methylpropanoyl)transferase] S-(2-methylbutanoyl)dihydrolipoyllysine. Reaction R07604: 2-Methyl-1-hydroxybutyl-ThPP + Enzyme N6-(lipoyl)lysine <=> [Dihydrolipoyllysine-residue (2-methylpropanoyl)transferase] S-(2-methylbutanoyl)dihydrolipoyllysine + Thiamin diphosphate [EC 1.2.4.4]. Catalysed by 2-oxoisovalerate dehydrogenase E1 component subunit alpha (BCKDHA, bkdA1, K00166); 2-oxoisovalerate dehydrogenase E1 component subunit beta (BCKDHB, bkdA2, K00167); 2-oxoisovalerate dehydrogenase E1 component (bkdA, K11381). Genes: human BCKDHA, BCKDHB; Arabidopsis AT1G21400, AT5G09300, AT5G34780, BCDH_BETA1, DIN4.
* Thiamin diphosphate + 2-Oxoadipate => 4-Carboxy-1-hydroxybutyryl-ThPP. Reaction R13166: 2-Oxoadipate + Thiamin diphosphate <=> 4-Carboxy-1-hydroxybutyryl-ThPP + CO2 [EC 1.2.4.-]. Catalysed by 2-oxoadipate dehydrogenase E1 component (DHKTD1, K15791). Genes: human DHTKD1.
* Reaction R13167: 4-Carboxy-1-hydroxybutyryl-ThPP + Enzyme N6-(lipoyl)lysine <=> [Dihydrolipoyllysine-residue succinyltransferase] S-glutaryldihydrolipoyllysine + Thiamin diphosphate [EC 1.2.4.-]. Catalysed by 2-oxoadipate dehydrogenase E1 component (DHKTD1, K15791). Genes: human DHTKD1.
* [Dihydrolipoyllysine-residue succinyltransferase] S-glutaryldihydrolipoyllysine => Enzyme N6-(dihydrolipoyl)lysine + Glutaryl-CoA. Reaction R02571: Glutaryl-CoA + Enzyme N6-(dihydrolipoyl)lysine <=> CoA + [Dihydrolipoyllysine-residue succinyltransferase] S-glutaryldihydrolipoyllysine [EC 2.3.1.61]. Catalysed by 2-oxoglutarate dehydrogenase E2 component (dihydrolipoamide succinyltransferase) (DLST, sucB, K00658). Genes: human DLST; budding yeast KGD2; Arabidopsis AT4G26910, AT5G55070; E. coli sucB.
* [Dihydrolipoyllysine-residue succinyltransferase] S-succinyldihydrolipoyllysine => Succinyl-CoA + Enzyme N6-(dihydrolipoyl)lysine. Reaction R02570: Succinyl-CoA + Enzyme N6-(dihydrolipoyl)lysine <=> CoA + [Dihydrolipoyllysine-residue succinyltransferase] S-succinyldihydrolipoyllysine [EC 2.3.1.61]. Catalysed by 2-oxoglutarate dehydrogenase E2 component (dihydrolipoamide succinyltransferase) (DLST, sucB, K00658); multifunctional 2-oxoglutarate metabolism enzyme (kgd, K01616). Genes: human DLST; budding yeast KGD2; Arabidopsis AT4G26910, AT5G55070; E. coli sucB.
* Lipoylprotein <=> Enzyme N6-(lipoyl)lysine. Reaction R12426: Lipoylprotein + Lipoyl-carrier protein E2 <=> Glycine cleavage system H + Enzyme N6-(lipoyl)lysine [EC 2.3.1.200]. Enzyme: Transferred to.
* (R)-Lipoate => Lipoyl-AMP. Reaction R07770: ATP + (R)-Lipoate <=> Diphosphate + Lipoyl-AMP [EC 6.3.1.20]. Catalysed by lipoate---protein ligase (lplA, lplJ, K03800); medium-chain acyl-CoA ligase / lipoate-activating enzyme (ACSM1, LAE, K23756). Genes: human ACSM1; E. coli lplA.
* Lipoyl-AMP => Enzyme N6-(lipoyl)lysine. Reaction R12450: Lipoyl-AMP + Lipoyl-carrier protein E2 <=> Enzyme N6-(lipoyl)lysine + AMP. Catalysed by lipoyltransferase 1 (LIPT1, K10105). Genes: human LIPT1.
* Octanoic acid => [Lipoyl-carrier protein E2]-N6-octanoyl-L-lysine. Reaction R12429: ATP + Octanoic acid + Lipoyl-carrier protein E2 <=> [Lipoyl-carrier protein E2]-N6-octanoyl-L-lysine + AMP + Diphosphate [EC 6.3.1.20]. Catalysed by lipoate---protein ligase (lplA, lplJ, K03800). Genes: E. coli lplA.
* (R)-Lipoate => Lipoylprotein. Reaction R12433: ATP + (R)-Lipoate + Glycine cleavage system H <=> Lipoylprotein + AMP + Diphosphate [EC 6.3.1.20]. Catalysed by lipoate---protein ligase (lplA, lplJ, K03800). Genes: E. coli lplA.
* Dihydrolipoate => Dihydrolipoyl-AMP. Reaction R12434: ATP + Dihydrolipoate <=> Dihydrolipoyl-AMP + Diphosphate. Catalysed by lipoate---protein ligase (lplA, lplJ, K03800). Genes: E. coli lplA.
* Dihydrolipoyl-AMP => Enzyme N6-(lipoyl)lysine. Reaction R12435: Dihydrolipoyl-AMP + Lipoyl-carrier protein E2 <=> Enzyme N6-(lipoyl)lysine + AMP + 2 H+. Catalysed by lipoyl-AMP:Nepsilon-lysine lipoyltransferase / lipoyl(octanoyl) transferase (lipL2, lplA2, K23763).
* (R)-Lipoate => Enzyme N6-(lipoyl)lysine. Reaction R12449: ATP + (R)-Lipoate + Lipoyl-carrier protein E2 <=> Enzyme N6-(lipoyl)lysine + AMP + Diphosphate [EC 6.3.1.20]. Catalysed by lipoate---protein ligase (lplA, lplJ, K03800). Genes: E. coli lplA.

This pathway is Lipoic acid metabolism.
KEGG reference pathway map00785
Class: Metabolism > Metabolism of cofactors and vitamins

Modules
* Glycine cleavage system (M00621)
* Pyruvate oxidation, pyruvate => acetyl-CoA (M00307)
* Lipoic acid biosynthesis, plants and bacteria, octanoyl-ACP => dihydrolipoyl-E2/H (M00881)
* Lipoic acid biosynthesis, eukaryotes, octanoyl-ACP => dihydrolipoyl-H (M00882)
* Lipoic acid biosynthesis, animals and bacteria, octanoyl-ACP => dihydrolipoyl-H => dihydrolipoyl-E2 (M00883)
* Lipoic acid biosynthesis, octanoyl-CoA => dihydrolipoyl-E2 (M00884)

Network elements (human)
* Lipoic acid biosynthesis (N01684)

Related pathways
* Citrate cycle (TCA cycle) (map00020)
* Fatty acid biosynthesis (map00061)
* Glycine, serine and threonine metabolism (map00260)
* Valine, leucine and isoleucine degradation (map00280)
* Lysine degradation (map00310)
* Pyruvate metabolism (map00620)

Cross-references
* GO: 0009106

References
* Gunther S et al. Plasmodium falciparum possesses organelle-specific alpha-keto acid dehydrogenase complexes and lipoylation pathways. Biochem Soc Trans 33:977-80 (2005) doi:10.1042/BST20050977
* Fujiwara K et al. Purification, characterization, and cDNA cloning of lipoate-activating enzyme from bovine liver. J Biol Chem 276:28819-23 (2001) doi:10.1074/jbc.M101748200
* Yasuno R and Wada H. Biosynthesis of lipoic acid in Arabidopsis: cloning and characterization of the cDNA for lipoic acid synthase. Plant Physiol 118:935-43 (1998) PMID:9808738
* Gueguen V et al. Fatty acid and lipoic acid biosynthesis in higher plant mitochondria. J Biol Chem 275:5016-25 (2000) doi:10.1074/jbc.275.7.5016
* Wada M et al. Lipoic acid metabolism in Arabidopsis thaliana: cloning and characterization of a cDNA encoding lipoyltransferase. Plant Cell Physiol 42:650-6 (2001) doi:10.1093/pcp/pce081
* Morris TW et al. Identification of the gene encoding lipoate-protein ligase A of Escherichia coli. Molecular cloning and characterization of the lplA gene and gene product. J Biol Chem 269:16091-100 (1994) PMID:8206909
* Zhao X et al. Assembly of the covalent linkage between lipoic acid and its cognate enzymes. Chem Biol 10:1293-302 (2003) doi:10.1016/j.chembiol.2003.11.016
* Nesbitt NM et al. Expression, purification, and physical characterization of Escherichia coli lipoyl(octanoyl)transferase. Protein Expr Purif 39:269-82 (2005) doi:10.1016/j.pep.2004.10.021
* Solmonson A and DeBerardinis RJ. Lipoic acid metabolism and mitochondrial redox regulation. J Biol Chem 293:7522-7530 (2018) doi:10.1074/jbc.TM117.000259
* Cronan JE. Assembly of Lipoic Acid on Its Cognate Enzymes: an Extraordinary and Essential Biosynthetic Pathway. Microbiol Mol Biol Rev 80:429-50 (2016) doi:10.1128/MMBR.00073-15
* Mayr JA et al. Lipoic acid biosynthesis defects. J Inherit Metab Dis 37:553-63 (2014) doi:10.1007/s10545-014-9705-8
* Cao X et al. Protein moonlighting elucidates the essential human pathway catalyzing lipoic acid assembly on its cognate enzymes. Proc Natl Acad Sci U S A 115:E7063-E7072 (2018) doi:10.1073/pnas.1805862115
* Soreze Y et al. Mutations in human lipoyltransferase gene LIPT1 cause a Leigh disease with secondary deficiency for pyruvate and alpha-ketoglutarate dehydrogenase. Orphanet J Rare Dis 8:192 (2013) doi:10.1186/1750-1172-8-192
* Habarou F et al. Biallelic Mutations in LIPT2 Cause a Mitochondrial Lipoylation Defect Associated with Severe Neonatal Encephalopathy. Am J Hum Genet 101:283-290 (2017) doi:10.1016/j.ajhg.2017.07.001
* Spalding MD and Prigge ST. Lipoic acid metabolism in microbial pathogens. Microbiol Mol Biol Rev 74:200-28 (2010) doi:10.1128/MMBR.00008-10
* Guerra AJ et al. Crystal structure of lipoate-bound lipoate ligase 1, LipL1, from Plasmodium falciparum. Proteins 85:1777-1783 (2017) doi:10.1002/prot.25324
* Afanador GA et al. Redox-dependent lipoylation of mitochondrial proteins in Plasmodium falciparum. Mol Microbiol 94:156-71 (2014) doi:10.1111/mmi.12753
* Afanador GA et al. A novel lipoate attachment enzyme is shared by Plasmodium and Chlamydia species. Mol Microbiol 106:439-451 (2017) doi:10.1111/mmi.13776
* Storm J and Muller S. Lipoic acid metabolism of Plasmodium--a suitable drug target. Curr Pharm Des 18:3480-9 (2012) doi:10.2174/138161212801327266
* Gunther S et al. Apicoplast lipoic acid protein ligase B is not essential for Plasmodium falciparum. PLoS Pathog 3:e189 (2007) doi:10.1371/journal.ppat.0030189
* Wrenger C and Muller S. The human malaria parasite Plasmodium falciparum has distinct organelle-specific lipoylation pathways. Mol Microbiol 53:103-13 (2004) doi:10.1111/j.1365-2958.2004.04112.x
* Martin N et al. A novel two-gene requirement for the octanoyltransfer reaction of Bacillus subtilis lipoic acid biosynthesis. Mol Microbiol 80:335-49 (2011) doi:10.1111/j.1365-2958.2011.07597.x
* Christensen QH et al. A novel amidotransferase required for lipoic acid cofactor assembly in Bacillus subtilis. Mol Microbiol 80:350-63 (2011) doi:10.1111/j.1365-2958.2011.07598.x
* PubMed ids linked to this entry: 10671542, 11382754, 11427685, 14700636, 15225307, 15642479, 16246025, 18069893, 20508247, 21338420, 21338421, 22607141, 24341803, 24777537, 25116855, 27074917, 28543853, 28757203, 28836704, 29191830, 29987032, 8206909, 9808738
